2,6-DMA (cpd07889) in ModelSEED biochemistry

formula C8H11N, charge 0, mass 121.0; SMILES Cc1cccc(C)c1N; InChIKey UFFBMTHBGFGIHF-UHFFFAOYSA-N

Synonyms: 2,6-Dimethylaniline; 2,6-Xylidine

KEGG C11004; BiGG 26dmani

Formed in:
- H2O + Lidocaine <=> H+ + 2,6-DMA + N,N-Diethylglycine (rxn11828, EC 3.1.1.1)
- H2O + Monoethylglycinexylidide <=> H+ + 2,6-DMA + N-Ethylglycine (rxn12033, EC 3.1.1.1)
Consumed in:
- 2,6-DMA => Monoethylglycinexylidide (rxn11823)
- 2,6-DMA => GX (rxn11827)
- 2,6-DMA => 3,5-Dimethyl-4-aminophenol (rxn11829)
- 2,6-DMA <=> 2-Amino-3-methylbenzate (rxn11830)
- 2,6-DMA => 2-Amino-3-methylbenzoate (rxn12034)